3-Mercaptopropionic Acid
Mus musculus, Comparative Toxicogenomics Database, MeSH D015097

Interactions in context:
- [3-Mercaptopropionic Acid co-treated with cadmium telluride] results in increased cleavage of CASP1 protein (PMID 29852215)
- [3-Mercaptopropionic Acid co-treated with cadmium telluride] results in increased expression of CD40 protein (PMID 29852215)
- [3-Mercaptopropionic Acid co-treated with cadmium telluride] results in increased expression of and results in increased secretion of IL1B protein (PMID 29852215)
- [3-Mercaptopropionic Acid co-treated with cadmium telluride] results in increased expression of IL1B mRNA (PMID 29852215)
- [3-Mercaptopropionic Acid co-treated with cadmium telluride] results in increased expression of ITGAM protein (PMID 29852215)
- [3-Mercaptopropionic Acid co-treated with cadmium telluride] results in increased expression of MYD88 protein (PMID 29852215)
- [3-Mercaptopropionic Acid co-treated with cadmium telluride] results in decreased expression of and results in increased phosphorylation of NFKBIA protein (PMID 29852215)
- [3-Mercaptopropionic Acid co-treated with cadmium telluride] results in increased expression of NLRP3 mRNA (PMID 29852215)
- [3-Mercaptopropionic Acid co-treated with cadmium telluride] results in increased expression of NLRP3 protein (PMID 29852215)
- [3-Mercaptopropionic Acid co-treated with cadmium telluride] results in increased expression of PYCARD mRNA (PMID 29852215)
- [3-Mercaptopropionic Acid co-treated with cadmium telluride] results in increased expression of S100A9 mRNA (PMID 29852215)
- [3-Mercaptopropionic Acid co-treated with cadmium telluride] results in increased expression of TLR2 protein (PMID 29852215)
- [3-Mercaptopropionic Acid co-treated with cadmium telluride] results in increased expression of TNF mRNA (PMID 29852215)

Effects on cell and tissue processes:
- [3-Mercaptopropionic Acid co-treated with cadmium telluride] results in increased negative regulation of cell population proliferation, in Microglia, Cell Line, Transformed (PMID 29852215)
- [3-Mercaptopropionic Acid co-treated with cadmium telluride] results in increased positive regulation of microglial cell activation, in Microglia, Cell Line, Transformed (PMID 29852215)
- [3-Mercaptopropionic Acid co-treated with cadmium telluride] results in increased positive regulation of protein import into nucleus, in Microglia, Cell Line, Transformed (PMID 29852215)
- [[3-Mercaptopropionic Acid co-treated with cadmium telluride] results in increased positive regulation of protein import into nucleus] which affects the localization of RELA protein, in Microglia, Cell Line, Transformed (PMID 29852215)
- [3-Mercaptopropionic Acid co-treated with cadmium telluride] results in increased positive regulation of reactive oxygen species biosynthetic process, in Microglia, Cell Line, Transformed (PMID 29852215)
